Reaction: CMP = 3 5 Cyclic CMP + H2O
Not balanced or not checked.
Compounds:
- CMP (MNXM1103302; chebi:60377), C9H12N3O8P, charge -2, SMILES NC1=NC(=O)N([C@@H]2O[C@H](COP(=O)([O-])[O-])[C@@H](O)[C@H]2O)C=C1
- 3 5 Cyclic CMP (MNXM148637; biggM:35ccmp)
- H2O (WATER; mnx:WATER), H2O, charge 0, SMILES [H]O[H]

The same reaction in each source database:
- BiGG: CMP C9H12N3O8P + H+ = H2O H2O + 3  5  Cyclic CMP C9H11N3O7P

Names: 3 5 cyclic nucleotide phosphodiesterase

Source identifiers: BiGG PDE5
MetaNetX MNXR102424
